iEKO11_1354: Histidine metabolism
Organism: Escherichia coli KO11FL
1 reaction.

1. Urocanase, EC 4.2.1.49
   H2O + Urocanate -> 4-Imidazolone-5-propanoate  (cytosol) Closed in the default model.